# (GalNAc)2 (GlcNAc)4 (Man)3 (Asn)1
KEGG glycan G04672

[Properties]
- Mass: 1705.6 (Asn)
- Composition: (GalNAc)2 (GlcNAc)4 (Man)3 (Asn)1

[Cross-references]
- CCSD
- GlyTouCan: G41189JN
- JCGGDB: JCGG-STR001893
